Organism: Homo sapiens
Source: CORUM
Cell line: HEK293 cells
Purification: electron microscopy; 3d repertoire
Reference: PMID 36309015

Subunits (2):
- GRIN1 (glutamate ionotropic receptor NMDA type subunit 1): Glutamate receptor ionotropic, NMDA 1; 2 copies
- GRIN2D (glutamate ionotropic receptor NMDA type subunit 2D): Glutamate receptor ionotropic, NMDA 2D; 2 copies

Complex: NMDA receptor complex (GRIN1, GRIN2D) heterotetramer
Neurotransmission mediated by diverse subtypes of N-methyl-D-aspartate receptors (NMDARs) is fundamental for basic brain functions and development as well as neuropsychiatric diseases and disorders. NMDARs are glycine- and glutamate-gated ion channels that exist as heterotetramers composed of GluN1, GluN2(A-D), or GluN3(A-B). The GluN1a-2D NMDAR tetramer has a pseudo-symmetrical subunit arrangement where two GluN2D subunits within the tetramer have similar ATD-LBD (amino-terminal domain / ligand-binding domain) orientations like GluN1a-2A, GluN1-2B, or GluN1-2A-2B NMDARs but unlike the GluN1a-2C or GluN1a-2A-2C NMDARs (PMID: 36309015). NMDARs are obligate heterotetramers composed of GluN1 subunits in combination with GluN2 and/or GluN3 subunits (PMID: 25462293).
Synonyms: NR1-GRIN2D complex, heterotetrameric
Functions: NMDA glutamate receptor activity; protein tetramerization; NMDA selective glutamate receptor signaling pathway
Disease: NMDA receptors has been implicated in many diseases and injuries including stroke, Parkinson’s disease, Huntington’s disease and schizophrenia (PMID: 16281028).
Drugs: Both memantine and ketamine inhibit NMDARs by occupying the NMDAR's ion channel and occluding current flow. Both drugs are open channel blockers: when the channel is closed, the drugs have little or no ability to enter an unblocked channel or to unbind after blocking the channel. Both drugs exhibit voltage dependence, entering the channel more quickly, leaving the channel more slowly, and inhibiting more effectively as a cell's membrane potential is hyperpolarized (PMID: 25462293). Acamprosate displayes only a weak antagonist activity against NMDA-induced currents in HEK-293 cells expressing NR1-1a/NR2A or NR1-1a/NR2B receptors (PMID: 11369029) and produces its anti-relapse effects via calcium (PMID: 24081303). The anticonvulsant felbamate blocks N-methyl-D-asparate (NMDA) receptors with NR1A subunit, and either the NR2A, NR2B or NR2C subunits (PMID: 10690753).
